Activation, SREBP-1c leads to Synthesis, De Novo Fatty Acid (FA)
Key event relationship 294, AOP-Wiki
Upstream event: Activation, SREBP-1c
Downstream event: Synthesis, De Novo Fatty Acid (FA)

Part of:
- LXR activation leading to hepatic steatosis (AOP 34)